Reaction: (7R,8S)-8-amino-7-(carboxyamino)nonanoate + 2 H(+) + [Protein]-(S)-2-amino-6-oxohexanoate + NADPH = CO2 + [Protein]-N6-[(2S,3R)-2-amino-8-carboxyoctan-3-yl]-L-lysine + NADP(+) + H2O
Mass and charge balanced.

The same reaction in each source database:
- KEGG: [Protein]-N6-[(2S,3R)-2-amino-8-carboxyoctan-3-yl]-L-lysine + CO2 + H2O + NADP+ <=> (7R,8S)-8-Amino-7-(carboxyamino)nonanoate + [Protein]-(S)-2-amino-6-oxohexanoate + NADPH + H+

Names: 8-amino-7-oxononanoate carboxylating dehydrogenase
EC numbers: 2.6.1.121 (8-amino-7-oxononanoate carboxylating dehydrogenase)
Source identifiers: KEGG R12950
MetaNetX MNXR199089
